KCNV2: pathway-derived functional interactions
Reactome functional interaction network. Organism: Homo sapiens.

KCNV2 is functionally linked, without direction, to [same complex] KCNAB1, KCNAB2, KCNAB3.